leupeptin
Homo sapiens, Comparative Toxicogenomics Database, MeSH C032854

Leupeptin results in increased expression of protein:
- CDC25C (PMID 29074359)

Leupeptin results in decreased degradation of protein:
- EGF (PMID 23125191)

Leupeptin results in decreased activity of protein:
- KLK8 (PMID 16800733)

Interactions in context:
- leupeptin inhibits the reaction [Particulate Matter results in increased phosphorylation of AKT1 protein] (PMID 21818627)
- leupeptin inhibits the reaction [Tretinoin results in increased cleavage of BAX protein] (PMID 16242776)
- leupeptin inhibits the reaction [Estradiol results in increased degradation of and results in decreased activity of CASP6 protein] (PMID 15086513)
- leupeptin inhibits the reaction [xanthatin results in decreased stability of CDC25C protein] (PMID 29074359)
- leupeptin inhibits the reaction [temsirolimus results in decreased expression of CIP2A protein] (PMID 24493623)
- leupeptin inhibits the reaction [CTSB protein results in increased degradation of NEFL protein] (PMID 11071371)
- leupeptin inhibits the reaction [Particulate Matter results in increased secretion of CXCL8 protein] (PMID 21818627)
- leupeptin inhibits the reaction [Cycloheximide results in increased degradation of CYP2E1 protein] (PMID 9143349)
- leupeptin inhibits the reaction [[quizartinib co-treated with spautin-1] results in increased degradation of DDX3X protein] (PMID 30821613)
- leupeptin inhibits the reaction [[quizartinib co-treated with spautin-1] results in increased degradation of EIF4A1 protein] (PMID 30821613)
- leupeptin inhibits the reaction [[quizartinib co-treated with spautin-1] results in increased degradation of EIF4H protein] (PMID 30821613)
- leupeptin inhibits the reaction [Arsenic Trioxide results in decreased expression of GJA1 mRNA] (PMID 17559834)
- leupeptin inhibits the reaction [Particulate Matter results in increased secretion of IL1A protein] (PMID 21818627)
- leupeptin inhibits the reaction [Particulate Matter results in increased secretion of IL6 protein] (PMID 21818627)
- leupeptin inhibits the reaction [MT1A protein results in decreased expression of XAF1 protein] (PMID 28507149)
- leupeptin inhibits the reaction [XAF1 protein results in decreased expression of MT1A protein] (PMID 28507149)
- leupeptin inhibits the reaction [MT2A protein results in decreased expression of XAF1 protein] (PMID 28507149)
- leupeptin inhibits the reaction [XAF1 protein results in decreased expression of MT2A protein] (PMID 28507149)
